MNXR207049: reaction in the MetaNetX namespace

Reaction: Tyrosyl-Arginyl-Glutamate (MNXM1560792) + 2 H2O (WATER) = L-arginine (MNXM739527) + L-glutamate (MNXM741173) + L-tyrosine (MNXM76)
Mass and charge balanced.
Compounds:
- Tyrosyl-Arginyl-Glutamate (MNXM1560792; vmhM:tyrargglu), C20H30N6O7, charge 0, SMILES [H]/N=C(\N)NCCCC(N=C(O)C(N)CC1=CC=C(O)C=C1)C(O)=NC(CCC(=O)O)C(=O)O
- H2O (WATER; mnx:WATER), H2O, charge 0, SMILES [H]O[H]
- L-arginine (MNXM739527; chebi:32682), C6H15N4O2, charge 1, SMILES NC(=[NH2+])NCCC[C@H]([NH3+])C(=O)[O-]
- L-glutamate (MNXM741173; chebi:29985), C5H8NO4, charge -1, SMILES [NH3+][C@@H](CCC(=O)[O-])C(=O)[O-]
- L-tyrosine (MNXM76; chebi:58315), C9H11NO3, charge 0, SMILES [NH3+][C@@H](CC1=CC=C(O)C=C1)C(=O)[O-]

The same reaction in each source database:
- VMH TYRARGGLUr: 2 Water + Tyrosyl-Arginyl-Glutamate => L-glutamate + L-arginine + L-tyrosine
